MNXR116311: RXN-10087.c

Reaction: trans-4-carboxymethylenebut-2-en-4-olide (MNXM732408) + chloride (MNXM735978) = 5-chloromuconolactone(1-) (MNXM7907)
Mass and charge balanced.
Compounds:
- trans-4-carboxymethylenebut-2-en-4-olide (MNXM732408; chebi:38107), C6H4O4, charge 0, SMILES O=C(O)/C=C1/C=CC(=O)O1
- chloride (MNXM735978; chebi:17996), Cl, charge -1, SMILES [Cl-]
- 5-chloromuconolactone(1-) (MNXM7907; chebi:133250), C6H4ClO4, charge -1, SMILES O=C1C=CC(C(Cl)C(=O)[O-])O1
EC numbers: 5.5.1; 5.5.1.-

The same reaction in each source database:
- MetaCyc RXN-10087: cis-dienelactone + chloride + H+ <= (+)-5-chloromuconolactone
- ModelSEED rxn20846 (RXN-10087.c): H+ + Cl- + 4-Carboxymethylenebut-2-en-4-olide = (+)-5-chloromuconolactone
